EC 3.5.1.116, ureidoglycolate amidohydrolase (SABIO-RK enzyme)
Class: Hydrolases > Acting on carbon-nitrogen bonds, other than peptide bonds > In linear amides

Reactions measured:
- H2O + (-)-Ureidoglycolate <-> CO2 + 2 NH3 + Glyoxylate